Reaction: (2E)-geranyl diphosphate + diphosphate = 2 isopentenyl diphosphate
Mass and charge balanced.

The same reaction in each source database:
- ModelSEED: 2 Isopentenyldiphosphate = PPi + H+ + Geranyldiphosphate

Names: Geranyl Pyrophosphate Synthase; JM_Cre_421; dimethylallyltranstransferase
EC numbers: 2.5.1.1 (dimethylallyltranstransferase)
Source identifiers: ModelSEED rxn34022
MetaNetX MNXR180510
